Drug group: Antacid
KEGG drug group DG01954
Also called: Antacids containing metal ion

Class:
Gastrointestinal agent
DG01975  Agents for peptic ulcer

Members:
Aluminum compounds antacid
D02416  Aluminum hydroxide (USP); Aluminum hydroxide, dried (USP); Dried aluminum hydroxide gel (JP19)  <JP>
D02807  Algeldrate (USAN/INN)
D02862  Aluminum phosphate (USP)
D03827  Dihydroxyaluminum sodium carbonate (USP)
D02012  Dihydroxyaluminum aminoacetate (JAN/USP)
DG01872  Aluminum silicate
D03236  Synthetic aluminum silicate (JP19)
D03237  Natural aluminum silicate (JP19)
D04393  Aluminum hydroxide and magnesium hydroxide  <JP>
D01446  Magnesium carbonate (JP19/USP)
D01167  Magnesium oxide (JP19/USP)  <JP>
D00731  Magnesium hydroxide (JAN/USP); Magnesia, (Milk of) (USP)  <JP>
Magnesium silicate
D03271  Magnesium trisilicate (USP)
D04839  Magnesium silicate (JP19/NF)
D00932  Calcium carbonate (USP); Precipitated calcium carbonate (JP19)  <JP>
D03309  Calcium silicate (NF)
D04832  Magaldrate (USP/INN)
D02821  Almagate (USAN/INN)
D03238  Hydrotalcite (JAN/INN)
D07419  Almasilate (INN); Magnesium aluminosilicate (JP19/NF)
D07587  Bismuth subcitrate
D07584  Attapulgite (DCF)
D01203  Sodium bicarbonate (JP19/USP)  <JP/US>
D04836  Magnesium phosphate (USP)
D00728  Bismuth subsalicylate (JAN/USP)
D02844  Aluminum carbonate, basic (USAN)
D05579  Potassium glucaldrate (USAN/INN)
D07610  Carbaldrate (INN)
D02819  Almadrate sulfate (USAN)
D03131  Bismuth, [milk of] (USP)
D06436  Silodrate (USAN)
D08875  Bismuth citrate (USP)
D09812  Bismuth magnesium aluminosilicate (JAN)
